PLK2 (polo like kinase 2)
Homo sapiens, PhosphoSitePlus kinase-substrate dataset

Notation: residue and position, then seven residues on each side, with modifiable residues in lower case

Substrates (10):
- CALU (calumenin): S44 kVHNDAQsFDyDHDA (in vitro); T60 LGAEEAktFDQLtPE (in vitro); T196 KDIVVQEtMEDIDKN in EF-hand_5 (in vitro)
- CPAP (centrosome assembly and centriole elongation protein): S595 IsFSSNSsFVLKILE (in vivo and in vitro); S589 EQAADEIsFSSNSsF (in vivo and in vitro)
- CRYAB (crystallin alpha B): S19 RPFFPFHsPsrLFDQ in Crystallin (in vivo)
- FBXW7 (F-box and WD repeat domain containing 7): S349 IKPGFIHsPWKSAYI (in vitro); S176 KRKLDHGsEVRSFSL (in vivo and in vitro); S25 sLRGNPSssQVDEEQ (in vitro)
- NPM1 (nucleophosmin 1): S4 ____MEDsMDMDMsP (in vivo and in vitro)
- PLK1 (polo like kinase 1): S137 LELCRRRsLLELHkR in Pkinase (in vivo and in vitro)
- SNCA (synuclein alpha): S129 NEAyEMPsEEGyQDy in Synuclein (in vivo and in vitro); S129 NEAyEMPsEEGyQDy in Synuclein (in vivo, mouse kinase)
- SNCB (synuclein beta): S118 LMEPEGEsYEDPPQE in Synuclein (in vivo)
- TP73 (tumor protein p73): S48 VVGGTDssMDVFHLE (in vivo and in vitro)
- YWHAE (tyrosine 3-monooxygenase/tryptophan 5-monooxygenase activation protein epsilon): T208 DAIAELDtLsEEsyk in 14-3-3 (in vitro)
